dihydroethidine
Rattus norvegicus, Comparative Toxicogenomics Database, MeSH C514241

Dihydroethidine binds to protein:
- Htr1b (PMID 11888550)
